EBV LMP1 signaling
Anopheles gambiae pathway, WikiPathways WP1224
This pathway was inferred from Homo sapiens pathway WP262(r29609)] with a 52% conversion rate.
Classified as: Epstein-Barr virus infection pathway

Latent membrane protein 1 (LMP1) of the Ebstein-Barr Virus (EBV) elicits its oncogenic effects through the activation of several downstream pathways such as Pi3K/akt, IRF4, and NFkB pathways.

Steps of the pathway (the order is not curated; it follows the arrows of the diagram):
1. LMP1 -- TRAF6
2. TES1 -- (TRAF1, NIK)
3. (TRAF1, NIK) leads to P (IKK-alpha)
4. P (IKK-alpha) leads to P (REL1 (dl), REL2)
5. P (REL1 (dl), REL2) leads to (REL2, REL1 (dl))
6. (REL2, REL1 (dl)) leads to (REL1 (dl), REL2)
7. (REL1 (dl), REL2) leads to TNF:IL8:IFNB:CCL5:CCL20 complex
8. (TRADD, TUBE (LOC4577000)) -- TES2
9. (TRADD, TUBE (LOC4577000)) -- P; P (MAP3K3:TRAF6:MAP3K7:TAB1 complex)
10. P; P (MAP3K3:TRAF6:MAP3K7:TAB1 complex) leads to P (IKK-beta (IKKbeta):IKK-alpha (IKKbeta):IKK-gamma (key):AgaP_AGAP006958 (Hsp83) complex)
11. P; P (MAP3K3:TRAF6:MAP3K7:TAB1 complex) leads to JNK
12. P; P (MAP3K3:TRAF6:MAP3K7:TAB1 complex) leads to p38
13. P (IKK-beta (IKKbeta):IKK-alpha (IKKbeta):IKK-gamma (key):AgaP_AGAP006958 (Hsp83) complex) leads to S32-P; S36-P (REL2:REL1 (dl):I-Kappa-B complex)
14. S32-P; S36-P (REL2:REL1 (dl):I-Kappa-B complex) leads to U; U; S36-P; S32-P; U (I-Kappa-B:REL2:REL1 (dl) complex)
15. S32-P; S36-P (REL2:REL1 (dl):I-Kappa-B complex) leads to (REL1 (dl), REL2)
16. U; U; S36-P; S32-P; U (I-Kappa-B:REL2:REL1 (dl) complex) leads to degradation
17. (REL1 (dl), REL2) leads to (REL1 (dl), REL2)
18. JNK leads to (REL1 (dl), REL2)
19. SFC complex leads to U; U; S36-P; S32-P; U (I-Kappa-B:REL2:REL1 (dl) complex)

Gene products (8): Rel, dl, IKKbeta, Traf6, LOC4577000, key, p38, Hsp83

Literature for components:
- CCL20: PMID 18052967, 18089854
References:
- Lee JS et al. (2008) Expression and regulation of the CC-chemokine ligand 20 during human tuberculosis. Scand J Immunol. PMID 18052967
- Song YJ et al. (2006) IL-1 receptor-associated kinase 1 is critical for latent membrane protein 1-induced p65/RelA serine 536 phosphorylation and NF-kappaB activation. Proc Natl Acad Sci U S A. PMID 16477006
- Battaglia F et al. (2008) Hypoxia transcriptionally induces macrophage-inflammatory protein-3alpha/CCL-20 in primary human mononuclear phagocytes through nuclear factor (NF)-kappaB. J Leukoc Biol. PMID 18089854
- Uemura N et al. (2006) TAK1 is a component of the Epstein-Barr virus LMP1 complex and is essential for activation of JNK but not of NF-kappaB. J Biol Chem. PMID 16446357